Organism: Escherichia coli K-12 MG1655
EC: 1.1.98.6
General function: Involved in catalytic activity
Specific function: 2'-deoxyribonucleoside triphosphate + thioredoxin disulfide + H(2)O = ribonucleoside triphosphate + thioredoxin

Reactions:
dATP + Thioredoxin disulfide + Water <=> Adenosine triphosphate + Thioredoxin
dGTP + Thioredoxin disulfide + Water <=> Guanosine triphosphate + Thioredoxin
dCTP + Thioredoxin disulfide + Water <=> Cytidine triphosphate + Thioredoxin
Deoxyuridine triphosphate + Thioredoxin disulfide + Water <=> Uridine triphosphate + Thioredoxin
2'-Deoxyribonucleoside triphosphate + Thioredoxin disulfide + Water <=> Ribonucleoside triphosphate + Thioredoxin
Guanosine triphosphate + a reduced flavodoxin => dGTP + an oxidized flavodoxin + Water
Adenosine triphosphate + a reduced flavodoxin => an oxidized flavodoxin + Water + dATP
Cytidine triphosphate + a reduced flavodoxin => Water + an oxidized flavodoxin + dCTP
Uridine triphosphate + a reduced flavodoxin => Water + an oxidized flavodoxin + Deoxyuridine triphosphate
Guanosine diphosphate + reduced thioredoxin => oxidized thioredoxin + Water + dGDP
Adenosine diphosphate + reduced thioredoxin + ADP <=> Water + oxidized thioredoxin + dADP
Cytidine triphosphate + 2 Flavodoxin reduced + 2 Hydrogen ion => dCTP + 2 flavodoxin semi oxidized + Water
Adenosine triphosphate + 2 Flavodoxin reduced + 2 Hydrogen ion => dATP + 2 flavodoxin semi oxidized + Water
2 Flavodoxin reduced + Guanosine triphosphate + 2 Hydrogen ion => dGTP + 2 flavodoxin semi oxidized + Water
2 Flavodoxin reduced + 2 Hydrogen ion + Uridine triphosphate => Deoxyuridine triphosphate + 2 flavodoxin semi oxidized + Water
2'-deoxyribonucleoside triphosphate + thioredoxin disulfide + Water => ribonucleoside triphosphate + thioredoxin

Pathways:
Pyrimidine metabolism (PW000942); purine nucleotides de novo biosynthesis (PW000910); purine nucleotides de novo biosynthesis 1435709748 (PW000960); purine nucleotides de novo biosynthesis 2 (PW002033)

Metabolites:
Adenosine triphosphate; ADP; Cytidine triphosphate; dADP; dATP; dCTP; Deoxyuridine triphosphate; dGDP; dGTP; dUDP; Guanosine diphosphate; Guanosine triphosphate; Hydrogen ion; Thioredoxin; Uridine 5'-diphosphate; Uridine triphosphate; Water

Gene Ontology:
Function: catalytic activity; oxidoreductase activity; oxidoreductase activity, acting on CH or CH2 groups; oxidoreductase activity, acting on CH or CH2 groups, disulfide as acceptor; ribonucleoside-triphosphate reductase activity
Process: metabolic process; oxidation reduction

References:
PMID 9278503, PMID 7610040, PMID 16738553, PMID 12655046, PMID 8083158, PMID 7852304, PMID 8421692

Protein: Anaerobic ribonucleoside-triphosphate reductase (nrdD, b4238, UniProt P28903)